MNXR107023: aromatic aldehyde:oxygen oxidoreductase

Reaction: H(+) + benzoate + H2O2 = benzaldehyde + O2 + H2O
Mass and charge balanced.
Compounds:
- H(+) (MNXM1; mnx:PROTON), H, charge 1, SMILES [H+]
- benzoate (MNXM217; chebi:16150), C7H5O2, charge -1, SMILES O=C([O-])C1=CC=CC=C1
- H2O2 (MNXM732620; chebi:16240), H2O2, charge 0, SMILES [H]OO[H]
- benzaldehyde (MNXM371; chebi:17169), C7H6O, charge 0, SMILES O=CC1=CC=CC=C1
- O2 (MNXM735438; chebi:15379), O2, charge 0, SMILES O=O
- H2O (WATER; mnx:WATER), H2O, charge 0, SMILES [H]O[H]
EC numbers: 1.17.3.2 (xanthine oxidase); 1.2.3.1 (aldehyde oxidase); 1.2.3.14 (abscisic-aldehyde oxidase); 1.2.3.9 (aryl-aldehyde oxidase)

The same reaction in each source database:
- KEGG R01489 (aromatic aldehyde:oxygen oxidoreductase): Aromatic aldehyde + Oxygen + H2O <=> Aromatic acid + Hydrogen peroxide
- MetaCyc RXN-8088: benzaldehyde + dioxygen + H2O => H+ + benzoate + hydrogen peroxide
- Rhea 58960: benzaldehyde + O2 + H2O = benzoate + H2O2 + H(+)
- SABIO-RK 10322: H2O + O2 + Benzaldehyde = H2O2 + Benzoate
- ModelSEED rxn39300 (aromatic aldehyde:oxygen oxidoreductase): H2O + O2 + Benzaldehyde = H2O2 + H+ + Benzoate
